Regulated entity: KCNA1
Type: protein
Organism: Homo sapiens
Identifier: Q09470
Protein name: Potassium voltage-gated channel subfamily A member 1

Curated causal relations that act on it:
PKA (protein family: PRKACA, PRKACG, PRKACB) down-regulates the quantity of KCNA1 by phosphorylation at Ser446 (SDLSRRSsSTMSKSE).
  Evidence (PMID 23774215; Homo sapiens, HMEpC cell; done): Phosphorylation of KCNA1 at Ser446 by PKA is involved on its cytoplasmic retention